Lipid (ester bond) hydrolysis: reactions of human microbiome metabolites

Source: MiMeDB, the Microbial Metabolites Database

Reactions (main precursor => main product):
Water => Palmitoleic acid; enzyme: Thioesterase 1/protease 1/lysophospholipase L1; found in 1 microbe, among them Escherichia coli; source PathBank
Water => Vaccenic acid; enzyme: Thioesterase 1/protease 1/lysophospholipase L1; found in 1 microbe, among them Escherichia coli; source PathBank
Palmitic acid => 1-O-Palmityl-2-palmitoyl-rac-glycero-3-phosphocholine; enzyme: Triacylglycerol lipase 4; found in 1 microbe; source PathBank
PC(16:0/16:0) => Choline; enzyme: Phospholipase D1; found in 1 microbe, among them Saccharomyces cerevisiae; source PathBank
PC(16:0/16:0) => Palmitic acid; enzyme: Lysophospholipase NTE1; found in 1 microbe; source PathBank
LysoPC(14:0/0:0) => Glycerophosphocholine; enzyme: Lysophospholipase NTE1; found in 1 microbe; source PathBank
LysoPC(16:0/0:0) => Glycerophosphocholine; enzyme: Lysophospholipase NTE1; found in 1 microbe; source PathBank
PC(16:1(9Z)/0:0) => Glycerophosphocholine; enzyme: Lysophospholipase NTE1; found in 1 microbe; source PathBank
LysoPC(18:0/0:0) => Glycerophosphocholine; enzyme: Lysophospholipase NTE1; found in 1 microbe; source PathBank
PC(18:1(9Z)/0:0) => Glycerophosphocholine; enzyme: Lysophospholipase NTE1; found in 1 microbe; source PathBank
LysoPC(20:4(5Z,8Z,11Z,14Z)) => Glycerophosphocholine; enzyme: Lysophospholipase NTE1; found in 1 microbe; source PathBank
LysoPC(10:0) => Glycerophosphocholine; enzyme: Lysophospholipase NTE1; found in 1 microbe; source PathBank
LysoPC(16:1(11Z)/0:0) => Glycerophosphocholine; enzyme: Lysophospholipase NTE1; found in 1 microbe; source PathBank
LysoPC(18:2(9Z,11Z)/0:0) => Glycerophosphocholine; enzyme: Lysophospholipase NTE1; found in 1 microbe; source PathBank
Water => Hydrogen Ion; enzyme: Triacylglycerol lipase 3; found in 1 microbe; source PathBank
Water => Glycerol; enzyme: Monoglyceride lipase; found in 1 microbe; source PathBank
oleoyl-CoA => CoA; enzyme: Triacylglycerol lipase 3; found in 1 microbe, among them Saccharomyces cerevisiae; source RHEA
palmitoyl-CoA => CoA; enzyme: Triacylglycerol lipase 3; found in 1 microbe, among them Saccharomyces cerevisiae; source RHEA
1,2,3-trioctanoylglycerol => octanoic acid; enzyme: Triacylglycerol lipase 2; found in 1 microbe, among them Saccharomyces cerevisiae; source RHEA
1,2,3-trioctanoylglycerol => octanoic acid; enzyme: Triacylglycerol lipase 2; found in 1 microbe; source RHEA
MG(15:0/0:0/0:0) => Glycerol; enzyme: Monoacylglycerol lipase; found in 1 microbe, among them Mycobacterium tuberculosis; source RHEA
MG(22:0/0:0/0:0) => Behenic acid; enzyme: Monoacylglycerol lipase; found in 1 microbe, among them Mycobacterium tuberculosis; source RHEA
MG(22:1(13Z)/0:0/0:0) => Erucic acid; enzyme: Monoacylglycerol lipase; found in 1 microbe, among them Mycobacterium tuberculosis; source RHEA
MG(24:1(15Z)/0:0/0:0) => Glycerol; enzyme: Monoacylglycerol lipase; found in 1 microbe, among them Mycobacterium tuberculosis; source RHEA
MG(18:0/0:0/0:0) => Glycerol; enzyme: Monoacylglycerol lipase; found in 1 microbe, among them Mycobacterium tuberculosis; source RHEA
MG(18:1(9Z)/0:0/0:0) => (9Z)-octadecenoic acid; enzyme: Monoacylglycerol lipase; found in 1 microbe, among them Mycobacterium tuberculosis; source RHEA
MG(20:3(8Z,11Z,14Z)/0:0/0:0) => (8Z,11Z,14Z)-eicosatrienoic acid; enzyme: Monoacylglycerol lipase; found in 1 microbe, among them Mycobacterium tuberculosis; source RHEA
Ethyl 3-hydroxy hexanoate => (R)-3-Hydroxyhexanoic acid; enzyme: Monoglyceride lipase; found in 1 microbe, among them Saccharomyces cerevisiae; source RHEA
Ethyl sorbate => Ethanol; enzyme: Monoglyceride lipase; found in 1 microbe, among them Saccharomyces cerevisiae; source RHEA
Ethyl 2-octenoate => Ethanol; enzyme: Monoglyceride lipase; found in 1 microbe, among them Saccharomyces cerevisiae; source RHEA
ethyl 3-hydroxybutanoate => 3-Hydroxybutyric acid; enzyme: Monoglyceride lipase; found in 1 microbe, among them Saccharomyces cerevisiae; source RHEA
Ethyl heptanoate => Ethanol; enzyme: Monoglyceride lipase; found in 1 microbe, among them Saccharomyces cerevisiae; source RHEA
Ethyl hexadecanoate => Ethanol; enzyme: Monoglyceride lipase; found in 1 microbe, among them Saccharomyces cerevisiae; source RHEA
Ethyl 3-methyl butanoate => Ethanol; enzyme: Monoglyceride lipase; found in 1 microbe, among them Saccharomyces cerevisiae; source RHEA
ethyl myristate => Ethanol; enzyme: Monoglyceride lipase; found in 1 microbe, among them Saccharomyces cerevisiae; source RHEA
Ethyl nonanoate => Ethanol; enzyme: Monoglyceride lipase; found in 1 microbe, among them Saccharomyces cerevisiae; source RHEA
Ethyl octanoate => Ethanol; enzyme: Monoglyceride lipase; found in 1 microbe, among them Saccharomyces cerevisiae; source RHEA
ethyl (9Z)-octadecenoic acid => Ethanol; enzyme: Monoglyceride lipase; found in 1 microbe, among them Saccharomyces cerevisiae; source RHEA